Organism: Shewanella frigidimarina (strain NCIMB 400)

Sub-pathway: L-isoleucine from 2-oxobutanoate
Step 3 of 4: Dihydroxy-acid dehydratase, gene ilvD (Sfri_0424), UniProt Q088M9, EC 4.2.1.9
  (2R)-2,3-dihydroxy-3-methylbutanoate => 3-methyl-2-oxobutanoate + H2O [RHEA:24809]
  (2R,3R)-2,3-dihydroxy-3-methylpentanoate => (S)-3-methyl-2-oxopentanoate + H2O [RHEA:27694]
  Cofactors: [2Fe-2S] cluster, Mg(2+)
  Function: Functions in the biosynthesis of branched-chain amino acids. Catalyzes the dehydration of (2R,3R)-2,3-dihydroxy-3-methylpentanoate (2,3-dihydroxy-3-methylvalerate) into 2-oxo-3-methylpentanoate (2-oxo-3-methylvalerate) and of (2R)-2,3-dihydroxy-3-methylbutanoate (2,3-dihydroxyisovalerate) into 2-oxo-3-methylbutanoate (2-oxoisovalerate), the penultimate precursor to L-isoleucine and L-valine, respectively.
  Evidence for the pathway: by sequence model

Pathway: L-isoleucine biosynthesis (amino-acid biosynthesis) in Shewanella frigidimarina (strain NCIMB 400).
